One subsystem of iLB1027_lipid, a genome-scale metabolic model of Phaeodactylum tricornutum CCAP 1055/1: 39 reactions and 43 genes.

1. Seryl-tRNA synthetase, EC 6.1.1.11
   ATP + L-Serine + TRNA(Ser) -> AMP + Diphosphate + L-Seryl-tRNA(Ser)  (cytosol)
   Genes: PHATRDRAFT_30572

2. Asparaginyl-tRNA synthetase, EC 6.1.1.22
   L-Asparagine + ATP + TRNA Asn C10H17O10PR2 -> AMP + L-Asparaginyl-tRNA(Asn) + Diphosphate  (cytosol)
   Genes: Phatr3_EG02403

3. Lysyl-tRNA synthetase, EC 6.1.1.6
   ATP + L-Lysine + TRNA(Lys) -> AMP + L-Lysine-tRNA (Lys) + Diphosphate  (cytosol)
   Genes: PHATRDRAFT_42289

4. Arginyl-tRNA synthetase, EC 6.1.1.19
   L-Arginine + ATP + TRNA(Arg) -> AMP + L-Arginyl-tRNA(Arg) + Diphosphate  (cytosol)
   Genes: PHATRDRAFT_36013 or PHATRDRAFT_draft552

5. Cysteinyl-tRNA synthetase, EC 6.1.1.16, 6.1.1.15
   ATP + L-Cysteine + TRNA(Cys) -> AMP + L-Cysteinyl-tRNA(Cys) + Diphosphate  (cytosol)
   Genes: PHATRDRAFT_2394 or PHATRDRAFT_26346

6. Glycine---tRNA ligase, mitochondria, EC 6.1.1.14
   ATP + Glycine + TRNA(Gly) -> AMP + Glycyl-tRNA(Gly) + Diphosphate  (mitochondria)
   Genes: PHATRDRAFT_19761

7. Histidyl-tRNA synthetase, EC 6.1.1.21
   ATP + L-Histidine + TRNA(His) -> AMP + L-Histidyl-tRNA(His) + Diphosphate  (cytosol)
   Genes: PHATRDRAFT_16944

8. Isoleucyl-tRNA synthetase, EC 6.1.1.5
   ATP + L-Isoleucine + TRNA(Ile) -> AMP + L-Isoleucyl-tRNA(Ile) + Diphosphate  (cytosol)
   Genes: PHATRDRAFT_17198 or PHATRDRAFT_29824

9. Leucyl-tRNA synthetase, EC 6.1.1.4
   ATP + L-Leucine + TRNA(Leu) -> AMP + L-Leucyl-tRNA(Leu) + Diphosphate  (cytosol)
   Genes: PHATRDRAFT_11088

10. Glutamyl-tRNA synthetase, EC 6.1.1.17, 6.1.1.24
   ATP + L-Glutamate + TRNA (Glu) -> AMP + L-Glutamyl-tRNA(Glu) + Diphosphate  (cytosol)
   Genes: GluRS_1 or Phatr3_EG02218

11. Lysyl tRNA synthetase  mitochondrial, EC 6.1.1.6
   ATP + L-Lysine + TRNA(Lys) -> AMP + L-Lysine-tRNA (Lys) + Diphosphate  (mitochondria)
   Genes: PHATRDRAFT_32202

12. Methionyl-tRNA synthetase, EC 6.1.1.10
   ATP + L-Methionine + TRNA(Met) -> AMP + L-Methionyl-tRNA (Met) + Diphosphate  (cytosol)
   Genes: Phatr3_EG02368 or PHATRDRAFT_13445

13. Methionyl-tRNA formyltransferase, EC 2.1.2.9
   10-Formyltetrahydrofolate + L-Methionyl-tRNA (Met) -> N-Formylmethionyl-tRNA + H+ + 5,6,7,8-Tetrahydrofolate  (cytosol)
   Genes: PHATRDRAFT_14917

14. Phenylalanyl tRNA synthetase  mitochondrial, EC 6.1.1.20
   ATP + L-Phenylalanine + TRNA(Phe) -> AMP + L-Phenylalanyl-tRNA(Phe) + Diphosphate  (mitochondria)
   Genes: PheRS

15. Prolyl-tRNA synthetase, EC 6.1.1.15
   ATP + L-Proline + TRNA(Pro) -> AMP + Diphosphate + L-Prolyl-tRNA(Pro)  (cytosol)
   Genes: PHATRDRAFT_23547

16. Threonyl-tRNA synthetase, EC 6.1.1.3
   ATP + L-Threonine + TRNA(Thr) -> AMP + Diphosphate + L-Threonyl-tRNA(Thr)  (cytosol)
   Genes: PHATRDRAFT_18524

17. Threonyl tRNA synthetase  mitochondrial, EC 6.1.1.3
   ATP + L-Threonine + TRNA(Thr) -> AMP + Diphosphate + L-Threonyl-tRNA(Thr)  (mitochondria)
   Genes: PHATRDRAFT_33493

18. Tryptophanyl-tRNA synthetase, EC 6.1.1.2
   ATP + TRNA(Trp) + L-Tryptophan -> AMP + Diphosphate + L-Tryptophanyl-tRNA(Trp)  (cytosol)
   Genes: Phatr3_EG02219

19. Tyrosyl-tRNA synthetase, EC 6.1.1.1
   ATP + TRNA(Tyr) + L-Tyrosine -> AMP + Diphosphate + L-Tyrosyl-tRNA(Tyr)  (cytosol)
   Genes: PHATRDRAFT_11722

20. Valyl-tRNA synthetase, EC 6.1.1.9
   ATP + TRNA(Val) + L-Valine -> AMP + Diphosphate + L-Valyl-tRNA(Val)  (cytosol)
   Genes: PHATRDRAFT_43016

21. Valine---tRNA ligase, chloroplast, EC 6.1.1.9
   ATP + TRNA(Val) + L-Valine -> AMP + Diphosphate + L-Valyl-tRNA(Val)  (chloroplast)
   Genes: PHATRDRAFT_21513

22. Glycyl-tRNA synthetase, EC 6.1.1.14
   ATP + Glycine + TRNA(Gly) -> AMP + Glycyl-tRNA(Gly) + Diphosphate  (cytosol)
   Genes: PHATRDRAFT_50885

23. Glutaminyl-tRNA synthetase, EC 6.1.1.18
   ATP + L-Glutamine + TRNA(Gln) -> AMP + L-Glutaminyl-tRNA(Gln) + Diphosphate  (cytosol)
   Genes: PHATRDRAFT_27385

24. Glutamine-tRNA ligase
   ATP + L-Glutamine + TRNA(Gln) -> AMP + L-Glutaminyl-tRNA(Gln) + Diphosphate  (chloroplast)
   Genes: PHATRDRAFT_16963

25. Alanyl-tRNA synthetase, EC 6.1.1.7
   L-Alanine + ATP + TRNA(Ala) -> L-Alanyl-tRNA(Ala) + AMP + Diphosphate  (cytosol)
   Genes: PHATRDRAFT_47999

26. Alanine-tRNA ligase, chloroplast, EC 6.1.1.7
   L-Alanine + ATP + TRNA(Ala) -> L-Alanyl-tRNA(Ala) + AMP + Diphosphate  (chloroplast)
   Genes: PHATRDRAFT_15186

27. Aspartyl-tRNA synthetase, EC 6.1.1.12, 6.1.1.23
   L-Aspartate + ATP + TRNA(Asp) -> AMP + L-Aspartyl-tRNA(Asp) + Diphosphate  (cytosol)
   Genes: PHATRDRAFT_41016 or PHATRDRAFT_42051

28. Asparagine-tRNA ligase, chloroplast
   L-Asparagine + ATP + TRNA Asn C10H17O10PR2 -> AMP + L-Asparaginyl-tRNA(Asn) + Diphosphate  (chloroplast)
   Genes: PHATRDRAFT_42247

29. Serine-tRNA ligase, chloroplast
   ATP + L-Serine + TRNA(Ser) -> AMP + Diphosphate + L-Seryl-tRNA(Ser)  (chloroplast)
   Genes: PHATRDRAFT_15374

30. Seryl-tRNA synthetase (selenocystein), EC 6.1.1.11
   ATP + L-Serine + TRNA(SeCys) -> AMP + Diphosphate + L-Seryl-tRNA(Sec)  (cytosol)
   Genes: PHATRDRAFT_30572

31. Selenocysteine-tRNA ligase, chloroplast, EC 6.1.1.11
   ATP + L-Serine + TRNA(SeCys) -> AMP + Diphosphate + L-Seryl-tRNA(Sec)  (chloroplast)
   Genes: PHATRDRAFT_15374

32. Cysteine-tRNA ligase, chloroplast
   ATP + L-Cysteine + TRNA(Cys) -> AMP + L-Cysteinyl-tRNA(Cys) + Diphosphate  (chloroplast)
   Genes: PHATRDRAFT_draft780

33. Phenylalanyl-tRNA synthetase, EC 6.1.1.20
   ATP + L-Phenylalanine + TRNA(Phe) -> AMP + L-Phenylalanyl-tRNA(Phe) + Diphosphate  (cytosol)
   Genes: PHATRDRAFT_25331 or PHATRDRAFT_27709

34. Phenylalanine-tRNA ligase, chloroplast
   ATP + L-Phenylalanine + TRNA(Phe) -> AMP + L-Phenylalanyl-tRNA(Phe) + Diphosphate  (chloroplast)
   Genes: Phatr3_EG02402

35. Tyrosyl tRNA synthetase  mitochondrial, EC 6.1.1.1
   ATP + TRNA(Tyr) + L-Tyrosine -> AMP + Diphosphate + L-Tyrosyl-tRNA(Tyr)  (mitochondria)
   Genes: Phatr_27323

36. Leucine-tRNA ligase, chloroplast
   ATP + L-Leucine + TRNA(Leu) -> AMP + L-Leucyl-tRNA(Leu) + Diphosphate  (chloroplast)
   Genes: PHATRDRAFT_51120

37. Tryptophane-tRNA ligase, chloroplast
   ATP + TRNA(Trp) + L-Tryptophan -> AMP + Diphosphate + L-Tryptophanyl-tRNA(Trp)  (chloroplast)
   Genes: PHATRDRAFT_15595

38. Histidine-tRNA ligase, chloroplast
   ATP + L-Histidine + TRNA(His) -> AMP + L-Histidyl-tRNA(His) + Diphosphate  (chloroplast)
   Genes: PHATRDRAFT_23920

39. Glutamyl-tRNA synthetase, EC 6.1.1.17, 6.1.1.24
   ATP + L-Glutamate + TRNA (Glu) -> AMP + L-Glutamyl-tRNA(Glu) + Diphosphate  (chloroplast)

Subsystem: Amino acid metabolism: Aminoacyl-tRNA biosynthesis